NOP53 (glioma tumor suppressor candidate region gene 2)
Signalling relations curated in SPIKE. Organism: Homo sapiens.

Interacts with: HAP1 (IP) [PMID 16169070, 16713569]